Left side:
- Cu(2+) [copper(2+)] (outside): CHEBI:29036; formula Cu, charge 2; SMILES [Cu+2]
- L-ascorbate (inside): CHEBI:38290; formula C6H7O6, charge -1; SMILES O=C1O[C@H]([C@@H](O)CO)C([O-])=C1O
Right side:
- Cu(+) [copper(1+)] (outside): CHEBI:49552; formula Cu, charge 1; SMILES [Cu+]
- monodehydro-L-ascorbate radical [monodehydro-L-ascorbate(1−)] (inside): CHEBI:59513; formula C6H6O6, charge -1; SMILES [O]C1=C([O-])C(=O)O[C@@H]1[C@@H](O)CO
- H(+) [hydron]: CHEBI:15378; formula H, charge 1; SMILES [H+]
Reaction SMILES (left to right): [Cu+2].[H][C@]1([C@@H](O)CO)OC(=O)C(O)=C1[O-]>>[Cu+].[H][C@]1([C@@H](O)CO)OC(=O)C([O-])=C1[O].[H+]
Status: approved, transport across a membrane, chemically balanced.

Enzymes curated in Swiss-Prot (7 proteins, 7 organisms):
- Mus musculus (Mouse): Cybrd1, Plasma membrane ascorbate-dependent reductase CYBRD1 (Q925G2; experimental; PMID:18498772)
- Danio rerio (Zebrafish) (Brachydanio rerio): cybrd1, Plasma membrane ascorbate-dependent reductase CYBRD1 (Q503V1; by similarity)
- Homo sapiens (Human): CYBRD1, Plasma membrane ascorbate-dependent reductase CYBRD1 (Q53TN4; by similarity)
- Pongo abelii (Sumatran orangutan) (Pongo pygmaeus abelii): CYBRD1, Plasma membrane ascorbate-dependent reductase CYBRD1 (Q5RAJ4; by similarity)
- Rattus norvegicus (Rat): Cybrd1, Plasma membrane ascorbate-dependent reductase CYBRD1 (Q5RKJ2; by similarity)
- Xenopus laevis (African clawed frog): cybrd1, Plasma membrane ascorbate-dependent reductase CYBRD1 (Q6DDR3; by similarity)
- Xenopus tropicalis (Western clawed frog) (Silurana tropicalis): cybrd1, Plasma membrane ascorbate-dependent reductase CYBRD1 (Q5CZL8; by similarity)

Literature: PMID:18498772

These participants make up RHEA:66656: Cu(2+)(out) + L-ascorbate(in) = Cu(+)(out) + monodehydro-L-ascorbate radical(in) + H(+)
